PLIN3: pathway-derived functional interactions
Reactome functional interaction network. Organism: Homo sapiens.

- PLIN3 inhibits (-) [inhibition] PNPLA4.
- PLIN3 is acted on by [activation] CHMP2A, CHMP2B, CHMP3, CHMP4A, CHMP4B, CHMP4C, CHMP6, CHMP7, MVB12A, MVB12B, TSG101, UBAP1, VPS28, VPS37A, VPS37B, VPS37C, VPS37D.
- PLIN3 is acted on by [catalysis, same complex, shared input] PRKAA2.
- PLIN3 is acted on by [catalysis] PRKAB1, PRKAB2, PRKAG1, PRKAG2, PRKAG3.
- PLIN3 is functionally linked, without direction, to [same complex, shared input] HSP90AA1, HSP90AB1, HSPA8, LAMP2, RHOBTB3.
- PLIN3 is functionally linked, without direction, to [same complex] IGF2R, M6PR, RAB9A, RABEPK, VAMP3.